Reaction: L-cysteine (MNXM738068) [side 1] + L-phenylalanine (MNXM741664) [side 2] = L-cysteine (MNXM738068) [side 2] + L-phenylalanine (MNXM741664) [side 1]
Mass and charge balanced. Transport between compartments.
Compounds:
- L-cysteine (MNXM738068; chebi:35235), C3H7NO2S, charge 0, SMILES [NH3+][C@@H](CS)C(=O)[O-]
- L-phenylalanine (MNXM741664; chebi:58095), C9H11NO2, charge 0, SMILES [NH3+][C@@H](CC1=CC=CC=C1)C(=O)[O-]

The same reaction in each source database:
- BiGG: L-Cysteine [cytosol] + L-Phenylalanine [extracellular] = L-Phenylalanine [cytosol] + L-Cysteine [extracellular]
- Rhea: L-cysteine(in) + L-phenylalanine(out) = L-cysteine(out) + L-phenylalanine(in)
- VMH: L-cysteine [extracellular] + L-phenylalanine [cytosol] => L-cysteine [cytosol] + L-phenylalanine [extracellular]
- VMH: L-cysteine [cytosol] + L-phenylalanine [extracellular] => L-cysteine [extracellular] + L-phenylalanine [cytosol]

Names: Transport of L-Cysteine into the cell and efflux of L-Phenylalanine out of the cell by LAT2 on the basolateral surfaces of kidney and intestine and Amino Acid-Polyamine-Organocation (APC)
EC numbers: 2.A.3.8.1
Source identifiers: BiGG CYSPHELAT2tc, Rhea 71031, VMH CYSPHELAT2tc, VMH r1619
MetaNetX MNXR97006
